PreQ1 regulon
Clostridium novyi NT, RegPrecise 3

Biological process: Queuosine biosynthesis
Effector: Pre-queuosine1
Regulator family: RF00522
Regulog: PreQ1 - Clostridiaceae
Regulator type: RNA regulatory element
Size: 6 genes in 2 operons
Method: comparative genomics reconstruction; positions are relative to the first gene's start codon

Regulated operons:
Operon COG1924-COG1775-queD-queE-queC
  Element: TAAGACAGTTCGTAA... at -155 (score 23.3)
  COG1924 (NT01CX_2382): Activator of 2-hydroxyglutaryl-CoA dehydratase (HSP70-class ATPase domain)
  COG1775 (NT01CX_2383): Benzoyl-CoA reductase/2-hydroxyglutaryl-CoA dehydratase subunit, BcrC/BadD/HgdB
  queD (NT01CX_2384): Queuosine biosynthesis QueD, PTPS-I
  queE (NT01CX_2385): Queuosine Biosynthesis QueE Radical SAM
  queC (NT01CX_2386): Queuosine Biosynthesis QueC ATPase
Operon queT
  Element: AAAGTAGACAGTTCG... at -278 (score 24.4)
  queT (NT01CX_0338): Substrate-specific component QueT (COG4708) of predicted queuosine-regulated ECF transporter
